Cntnap1 (MGI:MGI:1858201)
GO-CAM causal activity model. Organism: Mus musculus.

Annotated activities:
- Cntnap1 acts causally upstream of or within neuron projection development (occurs in cerebellum; occurs in neuron) [genetic interaction: PMID 19458237]
- Cntnap1 acts causally upstream of or within neuron projection development (occurs in neuron; occurs in dorsal root ganglion) [genetic interaction: PMID 19458237]
Other statements:
- Cntnap1 (located in paranode region of axon (part of sciatic nerve)) [direct assay: PMID 15102918]
- Cntnap1 (located in septate junction) [direct assay: PMID 27583434]